Curated chemical-gene interactions, Comparative Toxicogenomics Database
Organism: Cavia porcellus

The compound results in decreased activity of protein:
- CAT (PMID 19778223)

Interactions in context:
- manganese chloride promotes the reaction [the compound results in decreased activity of CAT protein] (PMID 19778223)
- the compound promotes the reaction [manganese chloride results in decreased activity of CAT protein] (PMID 19778223)
- [the compound co-treated with manganese chloride] results in decreased activity of CRYZ protein (PMID 19778223)

Effects on cell and tissue processes:
- [the compound co-treated with manganese chloride] results in decreased ATP-dependent activity, in Brain (PMID 19778223)
- [the compound co-treated with manganese chloride] affects glutathione metabolic process, in Brain (PMID 19778223)
- [[the compound co-treated with manganese chloride] affects glutathione metabolic process] which results in decreased abundance of Glutathione, in Brain (PMID 19778223)
- manganese chloride promotes the reaction [the compound results in increased glutathione peroxidase activity], in Brain (PMID 19778223)
- the compound promotes the reaction [manganese chloride results in increased glutathione peroxidase activity], in Brain (PMID 19778223)
- the compound results in increased glutathione peroxidase activity, in Brain (PMID 19778223)
- [the compound co-treated with manganese chloride] results in decreased glutathione transferase activity, in Brain (PMID 19778223)
- [the compound co-treated with manganese chloride] results in increased lipid oxidation, in Brain (PMID 19778223)
- [[the compound co-treated with manganese chloride] results in increased lipid oxidation] which results in increased abundance of Lipid Peroxides, in Brain (PMID 19778223)
- [the compound co-treated with manganese chloride] results in decreased nucleotidase activity, in Brain (PMID 19778223)
- [the compound co-treated with manganese chloride] results in decreased oxidoreductase activity, acting on paired donors, with incorporation or reduction of molecular oxygen, reduced flavin or flavoprotein as one donor, and incorporation of one atom of oxygen, in Brain (PMID 19778223)
- [manganese chloride co-treated with the compound] results in increased transport across blood-brain barrier, in Brain (PMID 19778223)
- [[manganese chloride co-treated with the compound] results in increased transport across blood-brain barrier] which results in increased transport of Fluorescein, in Brain (PMID 19778223)
- the compound results in increased transport across blood-brain barrier, in Brain (PMID 19778223)
- [the compound results in increased transport across blood-brain barrier] which results in increased transport of Fluorescein, in Brain (PMID 19778223)

Compound: oxalyldiaminopropionic acid (MeSH C100126)
